UMP biosynthesis via salvage pathway in Escherichia coli O45:K1 (strain S88 / ExPEC)

Class: Pyrimidine metabolism

Sub-pathway: UMP from uracil
Step 1 of 1: Uracil phosphoribosyltransferase, gene upp (ECS88_2669), UniProt B7MHX9, EC 2.4.2.9
  UMP + diphosphate = 5-phospho-alpha-D-ribose 1-diphosphate + uracil [RHEA:13017]
  Cofactors: Mg(2+)
  Regulation: Allosterically activated by GTP.
  Evidence for the pathway: by sequence model
